CTP biosynthesis via de novo pathway in Escherichia coli O139:H28 (strain E24377A / ETEC)

Class: Pyrimidine metabolism

Sub-pathway: UDP from UMP (UMPK route)
Step 1 of 1: Uridylate kinase, gene pyrH (EcE24377A_0175), UniProt A7ZHR1, EC 2.7.4.22
  UMP + ATP = UDP + ADP [RHEA:24400]
  Regulation: Allosterically activated by GTP. Inhibited by UTP.
  Location: Cytoplasm
  Function: Catalyzes the reversible phosphorylation of UMP to UDP.
  Evidence for the pathway: by sequence model

Sub-pathway: CTP from UDP
Step 2 of 2: CTP synthase, gene pyrG (EcE24377A_3084), UniProt A7ZQM3, EC 6.3.4.2
  UTP + L-glutamine + ATP + H2O = CTP + L-glutamate + ADP + phosphate + 2 H(+) [RHEA:26426]
  L-glutamine + H2O = L-glutamate + NH4(+) [RHEA:15889]
  UTP + NH4(+) + ATP = CTP + ADP + phosphate + 2 H(+) [RHEA:16597]
  Regulation: Allosterically activated by GTP, when glutamine is the substrate; GTP has no effect on the reaction when ammonia is the substrate. The allosteric effector GTP functions by stabilizing the protein conformation that binds the tetrahedral intermediate(s) formed during glutamine hydrolysis. Inhibited by the product CTP, via allosteric rather than competitive inhibition.
  Evidence for the pathway: by sequence model
